MNXR190501: 3-ketoacyl-CoA thiolase

Reaction: octanoyl-CoA (MNXM1093479) + acetyl-CoA (MNXM1104266) = 3-oxodecanoyl-CoA (MNXM1104685) + CoA (MNXM727276)
Mass and charge balanced.
EC numbers: 2.3.1.16 (acetyl-CoA C-acyltransferase); 2.3.1.9 (acetyl-CoA C-acetyltransferase)

The same reaction in each source database:
- BiGG ACACT13 (3-ketoacyl-CoA thiolase): Acetyl-CoA + Octanoyl-CoA (n-C8:0CoA) = 3-Oxodecanoyl-CoA + Coenzyme A
- BiGG ACACT4m (Acetyl-CoA C-acyltransferase (C10:0)): Coenzyme A + 3-Oxodecanoyl-CoA = Acetyl-CoA + Octanoyl-CoA (n-C8:0CoA)
- BiGG ACACT4p (Acetyl CoA C acetyltransferase octanoyl CoA peroxisomal): Acetyl-CoA + Octanoyl-CoA (n-C8:0CoA) = 3-Oxodecanoyl-CoA + Coenzyme A
- BiGG ACACT4r (Acetyl-CoA C-acyltransferase (octanoyl-CoA) (r)): 3-Oxodecanoyl-CoA + Coenzyme A = Acetyl-CoA + Octanoyl-CoA (n-C8:0CoA)
- KEGG R03778 (octanoyl-CoA:acetyl-CoA C-acyltransferase): Octanoyl-CoA + Acetyl-CoA <=> CoA + 3-Oxodecanoyl-CoA
- MetaCyc RXN-13617: octanoyl-CoA + acetyl-CoA <= 3-oxodecanoyl-CoA + coenzyme A
- Rhea 31087: octanoyl-CoA + acetyl-CoA = 3-oxodecanoyl-CoA + CoA
- SABIO-RK 3537: Acetyl-CoA + Octanoyl-CoA = Coenzyme A + 3-Oxodecanoyl-CoA
- ModelSEED rxn02680 (Octanoyl-CoA:acetyl-CoA C-acyltransferase; 3-ketoacyl-CoA thiolase; 3oxoacyl-coa thiolase (c10:0); R03778; acetyl-CoA C-acetyltransferase (octanoyl-CoA); acetyl-CoA C-acyltransferase (octanoyl-CoA); acetyl-CoA C-acyltransferase (octanoyl-CoA) (r); acetyl-CoA C-octanoyltransferase): Acetyl-CoA + Octanoyl-CoA = CoA + 3-Oxodecanoyl-CoA
- ModelSEED rxn19976 (Octanoyl-CoA:acetyl-CoA C-acyltransferase; 3-ketoacyl-CoA thiolase; 3oxoacyl-coa thiolase (c10:0); acetyl-CoA C-acetyltransferase (octanoyl-CoA); acetyl-CoA C-acyltransferase (octanoyl-CoA); acetyl-CoA C-acyltransferase (octanoyl-CoA) (r); acetyl-CoA C-octanoyltransferase; rxn774_m): Acetyl-CoA + Octanoyl-CoA = CoA + 3-Oxodecanoyl-CoA
- ModelSEED rxn19988 (acetyl-CoA C-acetyltransferase (octanoyl-CoA), peroxisomal; 3-ketoacyl-CoA thiolase; 3oxoacyl-coa thiolase (c10:0); ACACT4p; Octanoyl-CoA:acetyl-CoA C-acyltransferase; acetyl-CoA C-acetyltransferase (octanoyl-CoA); acetyl-CoA C-acyltransferase (octanoyl-CoA); acetyl-CoA C-acyltransferase (octanoyl-CoA) (r); acetyl-CoA C-octanoyltransferase): CoA + 3-Oxodecanoyl-CoA = Acetyl-CoA + Octanoyl-CoA
- VMH ACACT4p: Coenzyme A + 3-Oxodecanoyl-CoA => Acetyl-CoA + Octanoyl-CoA (n-C8:0CoA)
- VMH ACACT4r: Acetyl-CoA + Octanoyl-CoA (n-C8:0CoA) => Coenzyme A + 3-Oxodecanoyl-CoA
- VMH r0634: Acetyl-CoA + Octanoyl-CoA (n-C8:0CoA) => Coenzyme A + 3-Oxodecanoyl-CoA
